microRNA: hsa-miR-584-5p
Species: Homo sapiens
Database: miRTarBase
Content: experimentally tested microRNA to target interactions; genes are those of the organism named

Repressed targets with strong evidence (5):
- E2F5 (E2F transcription factor 5): Luciferase reporter assay, Western blotting, Microarray, qRT-PCR (site ACUUUUUGUCAUUAUAACCAUAA); PMID 32420810
- ROCK1 (Rho associated coiled-coil containing protein kinase 1): Immunohistochemistry, Luciferase reporter assay, Microarray, qRT-PCR, Western blot (site UGCAUUUUUGCCAAGCCAUAU); PMID 21119662
- WWP1 (WW domain containing E3 ubiquitin protein ligase 1): Flow, Immunofluorescence, Immunohistochemistry, Luciferase reporter assay, qRT-PCR, Western blot; PMID 28431583
- YAP1 (Yes1 associated transcriptional regulator): Luciferase reporter assay, Western blotting, qRT-PCR, Immunohistochemistry (IHC) (site UCGGAACCUAGGCAAAUGACCAUAU); PMID 35358000
- YKT6 (YKT6 vesicular SNARE protein): Luciferase reporter assay, Western blotting, Microarray, qRT-PCR; PMID 33800298

Weak evidence from HITS-CLIP, PMID 19536157 (4):
- ABCF2 (ATP binding cassette subfamily F member 2)
- FAM20B (FAM20B glycosaminoglycan xylosylkinase)
- SOBP (sine oculis binding protein homolog)
- TSPAN1 (tetraspanin 1)

Weak evidence from HITS-CLIP, PMID 23313552 (6):
FYN, OLA1, TMEM248, TPGS2, ZNF208, ZNF83

Weak evidence from HITS-CLIP, PMID 23824327 (9):
DNTTIP2, ERP44, HOOK1, PRLR, RAB3IP, TMEM170A, UBE4B, XRCC5, ZDHHC22

Weak evidence from HITS-CLIP, PMID 24906430 (1):
- ZNF529 (zinc finger protein 529)

Weak evidence from PAR-CLIP, PMID 20371350 (15):
- UBE2V1 (ubiquitin conjugating enzyme E2 V1)
- IGFBP5 (insulin like growth factor binding protein 5)
- PPP2CA (protein phosphatase 2 catalytic subunit alpha)
- ZNF846 (zinc finger protein 846)
- ZNF268 (zinc finger protein 268)
- ZNF117 (zinc finger protein 117)
- ZNF195 (zinc finger protein 195)
- PEDS1 (plasmanylethanolamine desaturase 1)
- ZNF415 (zinc finger protein 415)
- RNF11 (ring finger protein 11)
- FEM1C (fem-1 homolog C)
- PEDS1-UBE2V1 (PEDS1-UBE2V1 readthrough)
- SETD5 (SET domain containing 5)
- SESN3 (sestrin 3)
- ZNF655 (zinc finger protein 655)

Weak evidence from PAR-CLIP, PMID 21572407 (5):
- FOXA1 (forkhead box A1)
- MORC3 (MORC family CW-type zinc finger 3)
- PIGW (phosphatidylinositol glycan anchor biosynthesis class W)
- STAMBP (STAM binding protein)
- TNFRSF21 (TNF receptor superfamily member 21)

Weak evidence from PAR-CLIP, PMID 22012620 (2):
GPBP1, WSB2

Weak evidence from PAR-CLIP, PMID 23446348 (9):
STRN, PPIL1, ZNF512B, DCTN4, SON, ZNF121, KCNJ6, RPL41, MAPK1

Weak evidence from PAR-CLIP, PMID 23592263 (10):
- XIAP (X-linked inhibitor of apoptosis)
- TET3 (tet methylcytosine dioxygenase 3)
- ZC3HAV1L (ZC3HAV1 like)
- CLDND1 (claudin domain containing 1)
- ELL2 (elongation factor for RNA polymerase II 2)
- PTP4A1 (protein tyrosine phosphatase 4A1)
- USP6NL (USP6 N-terminal like)
- HSPA5 (heat shock protein family A (Hsp70) member 5)
- POLR3E (RNA polymerase III subunit E)
- NARS1 (asparaginyl-tRNA synthetase 1)

Weak evidence from PAR-CLIP, PMID 24398324 (1):
GNG12

Weak evidence from PAR-CLIP, PMID 26701625 (1):
TMEM263

Weak evidence from PAR-CLIP, PMID 27292025 (1):
- H2BC12 (H2B clustered histone 12)
